Aminobenzoate degradation in Escherichia coli
Subsystem of Escherichia coli str. B substr. BL21(DE3) (BioModels MODEL2408040002), a genome-scale metabolic model of Escherichia coli. It holds 1 reaction and 2 genes.
The model assigns no subsystems; reactions are grouped by the KEGG pathway of their KEGG reaction, so a group may be only a fragment of its pathway.

1. 3-hydroxyacyl-CoA dehydratase (3-hydroxybutanoyl-CoA), EC 4.2.1.150, 4.2.1.17, 4.2.1.55
   (S)-3-Hydroxybutanoyl-CoA <-> Crotonoyl-CoA + H2O  (cytosol)
   Genes: fadJ or fadB

Genes: fadJ, fadB